# Gdnf
Organism: Rattus norvegicus
Protein name: Glial cell line-derived neurotrophic factor

Receptors in cell-cell communication lists:
1. Gfra1 (GDNF family receptor alpha-1): listed by ConnectomeDB2025; inferred from the human pair; PMID 9482105, 9883723
2. Gfra2: listed by ConnectomeDB2025; inferred from the human pair; PMID 9407096
3. Ncam1 (Neural cell adhesion molecule 1): listed by ConnectomeDB2025; PMID 12837245
4. Ret (Proto-oncogene tyrosine-protein kinase receptor Ret): listed by ConnectomeDB2025; inferred from the human pair; PMID 14514671, 8674117, 9182803
5. Sdc3 (Syndecan-3): listed by ConnectomeDB2025; inferred from the human pair; PMID 21200028